Relations of Homo sapiens PIGP in HumanCyc, through Pathway Commons
Pathway Commons derived these pairs by rule from the database's reactions. Any PMIDs belong to those reactions, and may not test the pair.

PIGP catalyses a step that follows the step catalysed by CDIPT [PMID 2425833, 7680492, 8110188, 8193350, 8407896, 8806613 and 11 more]; MTMR14 [PMID 8900170, 9463366, 10944123, 16162815, 17008356, 19590496 and 2 more]; MTMR3 [PMID 8900170, 9463366, 10944123, 11676921, 16162815, 19590496 and 2 more]; PTEN [PMID 9593664]; SACM1L [PMID 8900170, 9463366, 10944123, 14527956, 16162815]; SLC35A3; SLC35B4; SLC35D2 [PMID 7680492, 8193350, 8407896, 8806613, 9325057, 9463366 and 7 more]; UAP1 [PMID 7680492, 8025165, 8193350, 8407896, 8806613, 8900170 and 11 more].
PIGP catalyses a step that precedes the step catalysed by NME1 [PMID 7680492, 8193350, 8407896, 8806613, 9325057, 9463366 and 6 more]; NME2 [PMID 7680492, 8193350, 8407896, 8806613, 9325057, 9463366 and 6 more]; NME2P1; NME3 [PMID 7680492, 8193350, 8407896, 8806613, 9325057, 9463366 and 5 more]; NME4 [PMID 9098850]; NME5; NME6 [PMID 7680492, 8193350, 8407896, 8806613, 9325057, 9463366 and 5 more]; NME7; PIGL [PMID 7680492, 8193350, 8407896, 8806613, 8900170, 9325057 and 11 more]; RRM1 [PMID 7680492, 8193350, 8407896, 8806613, 9325057, 9463366 and 7 more]; RRM2 [PMID 7680492, 8193350, 8407896, 8806613, 9325057, 9463366 and 7 more]; RRM2B.
PIGP controls consumption of UDP-N-acetyl-alpha-D-glucosamine(2-) [PMID 7680492, 8193350, 8407896, 8806613, 8900170, 9325057 and 8 more]; a 1-phosphatidyl-1D-myo-inositol.
PIGP controls production of 6-(N-acetyl-alpha-D-glucosaminyl)-1-phosphatidyl-1D-myo-inositol; UDP(3-) [PMID 7680492, 8193350, 8407896, 8806613, 8900170, 9325057 and 8 more].
PIGP is in a complex with PIGA [PMID 10944123, 14681455, 16162815, 32156170]; PIGC [PMID 10944123, 14681455, 16162815, 32156170]; PIGH [PMID 10944123, 14681455, 16162815, 32156170]; PIGQ [PMID 10944123, 14681455, 16162815, 32156170]; PIGY [PMID 10944123, 14681455, 16162815, 32156170].